urea degradation I

2 reactions in ModelSEED biochemistry, ordered through shared intermediates.

1. urea carboxylase (rxn12897): H2O + ATP + CO2 + Urea <=> ADP + Phosphate + 2 H+ + Allophanate. EC 6.3.4.6
2. urea-1-carboxylate amidohydrolase (rxn00002): H2O + 3 H+ + Allophanate => 2 CO2 + 2 NH3. EC 3.5.1.54

Classes: Urea Degradation; Allantoin Degradation; Amine and Polyamine Degradation; Degradation/Utilization/Assimilation

Contained in: superpathway of allantoin degradation in yeast